Possible Homo sapiens genes, matched automatically to the figure's text: GLI1, SHH, SMO, SAG

Caption: A schematic model of action of the Smoothened receptor signaling on GABAergic transmission in the immature hippocampus. (1) Activation of the non-canonical Smo signaling pathway by its ligand (SAG) leads to an intracellular calcium increase in the post-synaptic neuron which can be mediated either through calcium channels or by the release of intracellular stores from the endoplasmic reticulum. (2) The intracellular increase in calcium concentration triggers the exocytosis of BDNF. (3) BDNF binds to its receptor TrkB on neighboring synapses and (4) increases GABAergic synaptic transmission.
Paper: Contribution of Smoothened Receptor Signaling in GABAergic Neurotransmission and Chloride Homeostasis in the Developing Rodent Brain. Mira Hamze, et al. Front Physiol. 2021;12:798066. PMC8703190, F1
Pathway figure: Contribution of Smoothened Receptor Signaling in GABAergic Neurotransmission and Chloride Homeostasis in the Developing Rodent Brain
